Pathway figure: Notch1-associated calcification
Paper: Notch1 suppression by microRNA-34a: a new mechanism of calcific aortic valve disease. Michael A Raddatz, et al. Cardiovasc Res. 2020 Apr 1;116(5):871-873. PMC7868662, F1
Possible Homo sapiens genes, matched automatically to the figure's text: TP53, LILRB3, NOTCH2, NOTCH4, NOTCH1, NOTCH3

Caption: Mechanisms of Notch1-associated calcification. H19 has previously been shown to suppress p53-driven transcription of Notch1 by preventing the binding of p53 to the Notch1 promoter (A). Toshima et al. showed that miR-34a, itself a p53-dependent transcript, directly binds to the Notch1 transcript to suppress Notch1 signalling (B). Both pathways of Notch1 suppression lead to increased expression of cadherin-11 and calcification of the aortic valve (C). These findings reaffirm the role of Notch1 suppression in CAVD, describe a novel pathogenic molecule, and highlight the need for further work targeting this pathway in CAVD. CAVD, calcific aortic valve disease.
